Diseases of glycosylation

Organism: Homo sapiens
Source: Reactome R-HSA-3781865

Diseases of glycosylation, usually referred to as congenital disorders of glycosylation (CDG), are rare inherited disorders ascribing defects of nucleotide-sugar biosynthesis and transport, glycosyl transfer events and vesicular transport. Most CDGs cause neurological impairment ranging from severe psychomotor retardation to mild intellectual disability. Defects in N-glycosylation are the main cause of CDGs (Marquardt & Denecke 2003, Grunewald et al. 2002, Hennet 2012, Goreta et al. 2012) and can be identified by a characteristic abnormal isoelectric focusing profile of plasma transferrin (Jaeken et al. 1984, Stibler & Jaeken 1990). Disorders of O-glycosylation, glycosaminoglycan and glycolipid metabolism have recently been discovered and, together with N-glycosylation, represent the major pathways affected by glycan biosynthetic disorders (Freeze 2006, Jaeken 2011). In addition, glycosylation diseases associated with the enzymes that mediate the biosynthesis of glycosylation precursors are described in this section. As the number of these disorders has increased, nomenclature has been simplified so that now, the name of the mutant gene is followed by the abbreviation CDG (Jaeken et al. 2009). Effective therapies for most types of CDGs are so far not available (Thiel & Korner 2013).
PMID: 2301971, 22838182, 22343051, 16755287, 22983739, 6543331, 21384229, 19765534, 12756558, 12409504

Part of: Diseases of metabolism
Contains the pathways:
- Diseases associated with N-glycosylation of proteins
- Diseases associated with glycosylation precursor biosynthesis
- Diseases associated with glycosaminoglycan metabolism
- Diseases associated with O-glycosylation of proteins

Participating genes (sub-pathways included) (147): ACAN, ADAMTS1, ADAMTS10, ADAMTS12, ADAMTS13, ADAMTS14, ADAMTS15, ADAMTS16, ADAMTS17, ADAMTS18, ADAMTS19, ADAMTS2, ADAMTS20, ADAMTS3, ADAMTS4, ADAMTS5, ADAMTS6, ADAMTS7, ADAMTS8, ADAMTS9, ADAMTSL1, ADAMTSL2, ADAMTSL3, ADAMTSL4, ADAMTSL5, AGRN, ALG1, ALG11, ALG12, ALG13, ALG14, ALG2, ALG3, ALG6, ALG8, ALG9, B3GALT6, B3GAT3, B3GLCT, B4GALT1, B4GALT7, B4GAT1, BCAN, BGN, C1GALT1, C1GALT1C1, CFP, CHST14, CHST3, CHST6, CHSY1, CSPG4, CSPG5, CTSA, DAG1, DCN, DHDDS, DOLK, DPAGT1, DPM1, DPM2, DPM3, EXT1, EXT2, FMOD, GALE, GALK1, GALM, GALNT12, GALNT3, GALT, GFPT1, GLB1, GNE, GPC1, GPC2, GPC3, GPC4, GPC5, GPC6, HEXA, HEXB, HSPG2, KERA, LARGE1, LFNG, LUM, MAN1B1, MGAT2, MOGS, MPDU1, MPI, MUC1, MUC12, MUC13, MUC15, MUC16, MUC17, MUC19, MUC2, MUC20, MUC21, MUC3A, MUC3B, MUC4, MUC5AC, MUC5B, MUC6, MUC7, MUCL1, NCAN, NEU1, NOTCH1, NOTCH2, NOTCH3, NOTCH4, NUS1, OGN, OMD, PAPSS2, PGM1, PMM2, POMGNT1, POMT1, POMT2, PRELP, RFT1, SBSPON, SDC1, SDC2, SDC3, SDC4, SEMA5A, SEMA5B, SLC26A2, SPON1, SPON2, SRD5A3, SSPOP, ST3GAL3, THBS1, THBS2, THSD1, THSD4, THSD7A, THSD7B, VCAN